Invasive Ductal Breast Carcinoma
Organism: Homo sapiens
Source: DisGeNet, disease

Members (11):
- ATF4, BAG1, CDH1, CLDN4, ERBB2, NHERF1, PTGER1, PTGS2, SERPINB5, SMAD4, SOD2